# AMER3
Organism: Homo sapiens
Identifier: Q8N944
Protein name: APC membrane recruitment protein 3

Regulation collected from pathway and interaction resources:
1. Binding partners, no direction known: APC [IntAct, Lit-BM-17; PMID 24251807]

Intercellular roles and location: intracellular, plasma membrane